Pathway figure: Probing dynamic signal transduction and filtering in cancer cells
Paper: Cancer mutations and targeted drugs can disrupt dynamic signal encoding by the Ras-Erk pathway. L. J. Bugaj, et al. Science. 2018 Aug 31;361(6405):eaao3048. PMC6430110, F1

Caption: (A) Environmental stimuli can induce different dynamic patterns of Erk activity, which are then interpreted by downstream transcriptional circuits to specify cell behavior. (B) OptoSOS is an optogenetic method for Ras activation that enables probing of how cells filter and respond to dynamic Ras inputs. The light-inducible PhyB-PIF heterodimer drives membrane recruitment of the Ras-activating SOS2 catalytic domain, which activates Ras at the membrane. Red light (650 nm) induces PhyB-PIF dimerization, whereas far-red light (750 nm) dissociates the dimer. (C) We tested the hypothesis that some cancer cells may inappropriately filter dynamic Ras-Erk signals. We examined how dynamic optogenetic inputs were interpreted by normal or cancer cells through a combination of live-cell microscopy, high-throughput optogenetic stimulation (), and immunofluorescence.
